Flagellar transcriptional regulator FlhD (flhD, b1892, UniProt P0A8S9)

Organism: Escherichia coli K-12 MG1655
General function: transcription, DNA-templated
Specific function: Functions in complex with FlhC as a master transcriptional regulator that regulates transcription of several flagellar and non-flagellar operons by binding to their promoter region. Activates expression of class 2 flagellar genes, including fliA, which is a flagellum-specific sigma factor that turns on the class 3 genes. Also regulates genes whose products function in a variety of physiological pathways.

Gene Ontology
Function: bacterial-type flagellum assembly; cytoplasm; DNA binding; positive regulation of transcription, DNA-templated; regulation of bacterial-type flagellum assembly; transcription, DNA-templated